Reaction: Glucuronide-thiomethyl-acetaminophen conjugate (MNXM1093077) [side 1] = Glucuronide-thiomethyl-acetaminophen conjugate (MNXM1093077) [side 2]
Mass and charge balanced. Transport between compartments.
Compounds:
- Glucuronide-thiomethyl-acetaminophen conjugate (MNXM1093077; biggM:gtacmp)

The same reaction in each source database:
- BiGG: Glucuronide-thiomethyl-acetaminophen conjugate [model boundary] = Glucuronide-thiomethyl-acetaminophen conjugate [extracellular]
- BiGG: Glucuronide-thiomethyl-acetaminophen conjugate [endoplasmic reticulum] = Glucuronide-thiomethyl-acetaminophen conjugate [cytosol]

Names: Exchange reaction for glucuronide-thiomethyl-acetaminophen conjugate in hepatic vein

Source identifiers: BiGG EX_gtacmp_e, BiGG GTACMPitr
MetaNetX MNXR156808
